Coenzyme A biosynthesis in Salmonella typhi

Class: Cofactor biosynthesis

Sub-pathway: CoA from (R)-pantothenate
Step 1 of 5: Pantothenate kinase, gene coaA (STY3740), UniProt Q8Z318, EC 2.7.1.33
  (R)-pantothenate + ATP = (R)-4'-phosphopantothenate + ADP + H(+) [RHEA:16373]
  Location: Cytoplasm
  Evidence for the pathway: by sequence model
Step 4 of 5: Phosphopantetheine adenylyltransferase, gene coaD (STY4069), UniProt Q8Z2H1, EC 2.7.7.3
  (R)-4'-phosphopantetheine + ATP + H(+) = 3'-dephospho-CoA + diphosphate [RHEA:19801]
  Cofactors: Mg(2+)
  Location: Cytoplasm
  Function: Reversibly transfers an adenylyl group from ATP to 4'-phosphopantetheine, yielding dephospho-CoA (dPCoA) and pyrophosphate.
  Evidence for the pathway: by sequence model
Step 5 of 5: Dephospho-CoA kinase, gene coaE (STY0162), UniProt P63829, EC 2.7.1.24
  3'-dephospho-CoA + ATP = ADP + CoA + H(+) [RHEA:18245]
  Location: Cytoplasm
  Evidence for the pathway: by sequence model
